Organism: Homo sapiens
Category: Signaling

Summary
Testing this for a perp

Proteins
5'-nucleotidase (NT5E, P21589)

Compounds and other labels in the diagram
Organic halide

Pathway: Test124234 (PW124256)